Pgm5 (MGI:MGI:1925668)
GO-CAM causal activity model. Organism: Mus musculus.

Annotated activities:
- Pgm5 has not intramolecular phosphotransferase activity [PMID 8631316]
- Pgm5 has not phosphoglucomutase activity [GO_REF:0000008]
- Pgm5 has protein binding; input Utrn [PMID 7890770]
- Pgm5 has protein binding; input Dmd [PMID 7890770]
Other statements:
- Pgm5 (located in Z disc) [PMID 7890770]
- Pgm5 (located in adherens junction) [GO_REF:0000008]
- Pgm5 (located in cell-substrate junction) [PMID 7890770]
- Pgm5 (located in sarcolemma (part of skeletal muscle tissue)) [PMID 7890770]
- Pgm5 (part of dystrophin-associated glycoprotein complex) [PMID 7890770]